Reaction: S-Adenosyl-L-methionine + 3',4',5-Trihydroxy-3,7-dimethoxyflavone <-> S-Adenosyl-L-homocysteine + 3',5-Dihydroxy-3,4',7-trimethoxyflavone (SABIO-RK)